Regulated entity: orotidine 5'-phosphate(3-)
Type: small molecule
Organism: Homo sapiens
Identifier: CHEBI:57538

Curated causal relations that act on it:
- UMPS (Uridine 5'-monophosphate synthase) up-regulates the quantity of orotidine 5'-phosphate(3-) (small molecule) by chemical modification.
  Evidence (PMID 2912371; Homo sapiens): Uridine 5'-phosphate (UMP) synthase contains two sequential catalytic activities for the synthesis of orotidine 5'-phosphate (OMP) from orotate (EC 2.4.2.10, orotate phosphoribosyltransferase) and the decarboxylation of OMP to form UMP (EC 4.1.1.23, OMP decarboxylase).
- 5-phospho-α-D-ribose 1-diphosphate (small molecule) up-regulates the quantity of orotidine 5'-phosphate(3-) (small molecule) as its precursor.
  Evidence (PMID 2912371; Homo sapiens): Uridine 5'-phosphate (UMP) synthase contains two sequential catalytic activities for the synthesis of orotidine 5'-phosphate (OMP) from orotate (EC 2.4.2.10, orotate phosphoribosyltransferase) and the decarboxylation of OMP to form UMP (EC 4.1.1.23, OMP decarboxylase).
- orotate (small molecule) up-regulates the quantity of orotidine 5'-phosphate(3-) (small molecule) as its precursor.
  Evidence (PMID 2912371; Homo sapiens): Uridine 5'-phosphate (UMP) synthase contains two sequential catalytic activities for the synthesis of orotidine 5'-phosphate (OMP) from orotate (EC 2.4.2.10, orotate phosphoribosyltransferase) and the decarboxylation of OMP to form UMP (EC 4.1.1.23, OMP decarboxylase).
- UMPS (Uridine 5'-monophosphate synthase) down-regulates the quantity of orotidine 5'-phosphate(3-) (small molecule) by chemical modification.
  Evidence (PMID 18020427; Homo sapiens): Orotate phosphoribosyltransferase (OPRTase, EC 2.4.2.10) catalyzes the Mg2+-dependent condensation of orotic acid (OA) with PRPP (5-alpha-d-phosphorylribose 1-diphosphate) to yield diphosphate (PPi) and the nucleotide OMP (orotidine 5'-monophosphate).